Reaction: UDP (MNXM1102128) + Monoglucosyl-1,2 diisoheptadecanoylglycerol (MNXM7537) = UDP-alpha-D-glucose (MNXM1364019) + 1,2-Diisoheptadecanoyl-sn-glycerol (MNXM7958)
Not balanced or not checked.
Compounds:
- UDP (MNXM1102128; chebi:58223), C9H11N2O12P2, charge -3, SMILES O=C1C=CN([C@@H]2O[C@H](COP(=O)([O-])OP(=O)([O-])[O-])[C@@H](O)[C@H]2O)C(=O)N1
- Monoglucosyl-1,2 diisoheptadecanoylglycerol (MNXM7537; seedM:cpd15740)
- UDP-alpha-D-glucose (MNXM1364019; chebi:58885), C15H22N2O17P2, charge -2, SMILES O=C1C=CN([C@@H]2O[C@H](COP(=O)([O-])OP(=O)([O-])O[C@H]3O[C@H](CO)[C@@H](O)[C@H](O)[C@H]3O)[C@@H](O)[C@H]2O)C(=O)N1
- 1,2-Diisoheptadecanoyl-sn-glycerol (MNXM7958; seedM:cpd15701)

The same reaction in each source database:
- ModelSEED: UDP-glucose + 1,2-Diisoheptadecanoyl-sn-glycerol = UDP + Monoglucosyl-1,2 diisoheptadecanoylglycerol

Names: isoheptadecanoyl-UDP-glucosyltransferase (monoglucosyl)

Source identifiers: ModelSEED rxn10283
MetaNetX MNXR144712
